Organism: Helicobacter pylori (strain ATCC 700392 / 26695) (Campylobacter pylori)

Sub-pathway: N-acetyl-alpha-D-glucosamine 1-phosphate from alpha-D-glucosamine 6-phosphate (route II)
Step 2 of 2: Bifunctional protein GlmU, gene glmU (HP_0683), UniProt O25393, EC 2.7.7.23, 2.3.1.157
  alpha-D-glucosamine 1-phosphate + acetyl-CoA = N-acetyl-alpha-D-glucosamine 1-phosphate + CoA + H(+) [RHEA:13725]
  N-acetyl-alpha-D-glucosamine 1-phosphate + UTP + H(+) = UDP-N-acetyl-alpha-D-glucosamine + diphosphate [RHEA:13509]
  Cofactors: Mg(2+)
  Location: Cytoplasm
  Evidence for the pathway: by sequence model

Sub-pathway: UDP-N-acetyl-alpha-D-glucosamine from N-acetyl-alpha-D-glucosamine 1-phosphate
Step 1 of 1: Bifunctional protein GlmU, gene glmU (HP_0683), UniProt O25393, EC 2.7.7.23, 2.3.1.157
  alpha-D-glucosamine 1-phosphate + acetyl-CoA = N-acetyl-alpha-D-glucosamine 1-phosphate + CoA + H(+) [RHEA:13725]
  N-acetyl-alpha-D-glucosamine 1-phosphate + UTP + H(+) = UDP-N-acetyl-alpha-D-glucosamine + diphosphate [RHEA:13509]
  Cofactors: Mg(2+)
  Location: Cytoplasm
  Function: Catalyzes the last two sequential reactions in the de novo biosynthetic pathway for UDP-N-acetylglucosamine (UDP-GlcNAc). The C-terminal domain catalyzes the transfer of acetyl group from acetyl coenzyme A to glucosamine-1-phosphate (GlcN-1-P) to produce N-acetylglucosamine-1-phosphate (GlcNAc-1-P), which is converted into UDP-GlcNAc by the transfer of uridine 5-monophosphate (from uridine 5-triphosphate), a reaction catalyzed by the N-terminal domain.
  Evidence for the pathway: by sequence model

Pathway: UDP-N-acetyl-alpha-D-glucosamine biosynthesis (nucleotide-sugar biosynthesis) in Helicobacter pylori (strain ATCC 700392 / 26695) (Campylobacter pylori).
